CHUK
Type: protein
Organism: Homo sapiens
Identifier: O15111
Protein name: Inhibitor of nuclear factor kappa-B kinase subunit alpha

Curated causal relations that act on it:
1. ERC1 (ELKS/Rab6-interacting/CAST family member 1) up-regulates CHUK by binding; target in IKK-complex.
  Evidence (PMID 15218148; Homo sapiens): Elks likely functions by recruiting ikappabalpha to the ikk complex and thus serves a regulatory function for ikk activation.
2. AKT (protein family: AKT1, AKT2, AKT3) up-regulates CHUK by phosphorylation at Thr23 (EMRERLGtGGFGNVC); target in IKK-complex.
  Evidence (PMID 19609947; Homo sapiens): Although there are likely to be multiple levels of crosstalk between the pi3k-akt and nf-kb pathways, one mechanism has been attributed to direct phosphorylation of the amino acid residue t23 on ikb kinase alfa (ikkalfa) by akt, thereby leading to activation of this kinase upstream of nf-kb akt mediates ikkalpha phosphorylation at threonine 23 akt transiently associates in vivo with ikk and induces ikk activation. Akt mediates ikkalfa phosphorylation at threonine 23.Akt phosphorylates ikkalpha on t23, and this phosphorylation event is a prerequisite for the phosphorylation of p65 at s534 by ikkalpha and beta
3. AKT1 (RAC-alpha serine/threonine-protein kinase) up-regulates CHUK by phosphorylation at Thr23 (EMRERLGtGGFGNVC); target in IKK-complex.
  Evidence (PMID 19609947; Homo sapiens): Although there are likely to be multiple levels of crosstalk between the pi3k-akt and nf-kb pathways, one mechanism has been attributed to direct phosphorylation of the amino acid residue t23 on ikb kinase alfa (ikkalfa) by akt, thereby leading to activation of this kinase upstream of nf-kb akt mediates ikkalpha phosphorylation at threonine 23 akt transiently associates in vivo with ikk and induces ikk activation. Akt mediates ikkalfa phosphorylation at threonine 23.Akt phosphorylates ikkalpha on t23, and this phosphorylation event is a prerequisite for the phosphorylation of p65 at s534 by ikkalpha and beta
4. AKT2 (RAC-beta serine/threonine-protein kinase) up-regulates CHUK by phosphorylation at Thr23 (EMRERLGtGGFGNVC); target in IKK-complex.
  Evidence (PMID 19609947; Homo sapiens): Although there are likely to be multiple levels of crosstalk between the pi3k-akt and nf-kb pathways, one mechanism has been attributed to direct phosphorylation of the amino acid residue t23 on ikb kinase alfa (ikkalfa) by akt, thereby leading to activation of this kinase upstream of nf-kb akt mediates ikkalpha phosphorylation at threonine 23 akt transiently associates in vivo with ikk and induces ikk activation. Akt mediates ikkalfa phosphorylation at threonine 23.Akt phosphorylates ikkalpha on t23, and this phosphorylation event is a prerequisite for the phosphorylation of p65 at s534 by ikkalpha and beta
5. AKT3 (RAC-gamma serine/threonine-protein kinase) up-regulates CHUK by phosphorylation at Thr23 (EMRERLGtGGFGNVC); target in IKK-complex.
  Evidence (PMID 19609947; Homo sapiens): Although there are likely to be multiple levels of crosstalk between the pi3k-akt and nf-kb pathways, one mechanism has been attributed to direct phosphorylation of the amino acid residue t23 on ikb kinase alfa (ikkalfa) by akt, thereby leading to activation of this kinase upstream of nf-kb akt mediates ikkalpha phosphorylation at threonine 23 akt transiently associates in vivo with ikk and induces ikk activation. Akt mediates ikkalfa phosphorylation at threonine 23.Akt phosphorylates ikkalpha on t23, and this phosphorylation event is a prerequisite for the phosphorylation of p65 at s534 by ikkalpha and beta
6. MAP3K14 (Mitogen-activated protein kinase kinase kinase 14) up-regulates the activity of CHUK by phosphorylation at Ser176 (AKDVDQGsLCTSFVG), Ser180 (DQGSLCTsFVGTLQY); target in IKK-complex.
  Evidence (PMID 9520446; Homo sapiens): Nf-kappab-inducing kinase activates ikk-alpha by phosphorylation of ser-176. Nik preferentially phosphorylates ikk-alpha over ikk-beta, leading to the activation of ikk-alpha kinase activity; the accumulated nik phosphorylates ikkalfa.
  Evidence (PMID 9520446; Homo sapiens): NIK preferentially phosphorylates ikk-alpha over ikk-beta, leading to the activation of ikk-alpha kinase activity; the accumulated nik phosphorylates ikkalfa.
  Evidence (PMID 20651737; Homo sapiens): Once activated by autophosphorylation, nik activates ikkalpha, which in turn phosphorylates nf-kb2. This stimulates limited proteasome-mediated proteolysis of nf-kb2 to p52. Removal of the carboxy-terminal ankyrin repeats from nf-kb2 releases the p52/RELB heterodimer, allowing its translocation to the nucleus where it instigates the expression of nf-kb target genes.
7. SGK1 (Serine/threonine-protein kinase Sgk1) up-regulates the activity of CHUK by phosphorylation at Thr23 (EMRERLGtGGFGNVC).
  Evidence (PMID 19088076; Homo sapiens): SGK1 directly phosphorylates IKKalpha at Thr 23 and indirectly activates IKKalpha at Ser 180. SGK1 directly phosphorylates IKKalpha at Thr-23 and indirectly activates IKKalpha at Ser-180.
8. FBXW11 (F-box/WD repeat-containing protein 11) destabilizes CHUK by binding.
  Evidence (PMID 10321728; Homo sapiens, HEK-293 cell): We identified a human F-box/WD40 repeats protein (HOS), which is homologous to Slimb/h betaTrCP. Being a part of SCF complex with Skp1 and Cullin1, HOS specifically interacted with the phosphorylated IkappaB and beta-catenin, targeting these proteins for proteasome-dependent degradation in vivo.
9. N'-(1,8-dimethyl-4-imidazo[1,2-a]quinoxalinyl)ethane-1,2-diamine (chemical) down-regulates the activity of CHUK by chemical inhibition.
  Evidence (PMID 22037378; in vitro): Our data set represents the most detailed comprehensive assessment of the reactivity of known and clinical kinase inhibitors across the kinome published to date.   The data also show that for at least 15 of the 27 kinases that are the primary, intended targets for the compounds tested and that are represented in the assay panel, selective inhibitors, as assessed by both absolute selectivity across the kinome and selectivity relative to the primary target, are among the 72 tested here.
10. MAP3K21 (Mitogen-activated protein kinase kinase kinase 21) down-regulates the activity of CHUK by phosphorylation.
  Evidence (PMID 26859459; Homo sapiens): Immunoprecipitation and in vitro kinase analysis revealed that MLK4 physically interacts with both IKKalpha and beta, but preferentially phosphorylates IKKalpha over IKKbeta (XREF_FIG
11. Cullin 1-RBX1-Skp1 (complex: RBX1, SKP1, CUL1) destabilizes CHUK by polyubiquitination.
  Evidence (PMID 10321728; Homo sapiens, HEK-293 cell): We identified a human F-box/WD40 repeats protein (HOS), which is homologous to Slimb/h betaTrCP. Being a part of SCF complex with Skp1 and Cullin1, HOS specifically interacted with the phosphorylated IkappaB and beta-catenin, targeting these proteins for proteasome-dependent degradation in vivo.
12. hsa-mir-98-5p (microRNA) represses the expression of CHUK by post transcriptional regulation.
  Evidence (PMID 25623956; Homo sapiens, human aortic endothelial cell): Transfection of endothelial cells with pre-miR-98 reduced CHUK levels, compared to control groups.
13. RUNX3 (Runt-related transcription factor 3) represses the expression of CHUK by transcriptional regulation (indirect).
  Evidence (PMID 17956589; Homo sapiens): Comprehensive analysis using a cDNA microarray showed that RUNX3 upregulated 17 apoptosis-related genes (including FADD, TRAF6, caspase-2, ING1, ING4, Calpain 10, and DNase1) and downregulated 135 apoptosis-related genes (including FLIP, PEA15, TXN2, HSPD1, IKK, and TIAL1) in MKN-1 cells.